A compound

## Properties
* Formula: C6H14NO2Se
* Exact mass: 212.0190
* Mol weight: 211.15

## Reactions
* S-Adenosyl-L-methionine + L-Selenomethionine <=> S-Adenosyl-L-homocysteine + this compound (R04772, EC 2.1.1.12)

## Pathways
* Selenocompound metabolism (map00450)
* Metabolic pathways (map01100)

This compound is Se-Methylselenomethionine.
KEGG compound C05690
Also called: Se-Methyl-L-selenomethionine

## Cross-references
* PubChem: 7997
* ChEBI: 28513
* NIKKAJI: J1.656.498B
